2-(3-(1,3-dicarboxypropyl)ureido)pentanedioic acid
Homo sapiens, Comparative Toxicogenomics Database, MeSH C544380

Interactions in context:
- [2-(3-(1,3-dicarboxypropyl)ureido)pentanedioic acid binds to Aminocaproic Acid binds to 1-(1,3-carboxypropyl)-4,7-carboxymethyl-1,4,7-triazacyclononane binds to Valerates binds to bombesin (7-14) binds to Copper] inhibits the reaction [isospaglumic acid binds to FOLH1 protein] (PMID 24508213)
- [2-(3-(1,3-dicarboxypropyl)ureido)pentanedioic acid binds to Aminocaproic Acid binds to 1-(1,3-carboxypropyl)-4,7-carboxymethyl-1,4,7-triazacyclononane binds to Valerates binds to bombesin (7-14) binds to Copper] inhibits the reaction [bombesin, Tyr(4)- binds to GRPR protein] (PMID 24508213)
